3-hydroxy-eicosatrienoyl-CoA (cpd30765) in ModelSEED biochemistry

formula C41H64N7O18P3S, charge -4, mass 1067.974; SMILES CC/C=C\C/C=C\C/C=C\CCCCCCC[C@@H](O)CC(=O)SCCNC(=O)CCNC(=O)[C@H](O)C(C)(C)COP(=O)([O-])OP(=O)([O-])OC[C@H]1O[C@@H](n2cnc3c(N)ncnc32)[C@H](O)[C@@H]1OP(=O)([O-])[O-]; InChIKey AUKMTTJFPKEFDQ-IVICTRQZSA-J

Synonyms: (3R)-hydroxy-(11Z,14Z,17Z)-eicosatrienoyl-CoA; (3R,11Z,14Z,17Z)-3-hydroxyeicosatrienoyl-CoA; (3R,11Z,14Z,17Z)-3-hydroxyeicosatrienoyl-CoA(4-); (3R,11Z,14Z,17Z)-3-hydroxyeicosatrienoyl-coenzyme A(4-); (3R,11Z,14Z,17Z)-3-hydroxyicosa-11,14,17-trienoyl-CoA; (3R,11Z,14Z,17Z)-3-hydroxyicosatrienoyl-CoA; (3R,11Z,14Z,17Z)-3-hydroxyicosatrienoyl-coenzyme A(4-); (R)-3-OH-C20:3(omega-3)-CoA(4-)

MetaCyc CPD-14419; ChEBI 76455

Formed in:
- NADPH + H+ + 3-oxo-eicosatrienoyl-CoA <=> NADP + 3-hydroxy-eicosatrienoyl-CoA (rxn37724, EC 1.1.1.100)
- NADH + H+ + 3-oxo-eicosatrienoyl-CoA <=> NAD + 3-hydroxy-eicosatrienoyl-CoA (rxn37725, EC 1.1.1.100)
Consumed in:
- NAD-P-OR-NOP + 3-hydroxy-eicosatrienoyl-CoA <=> H+ + NADH-P-OR-NOP + 3-oxo-eicosatrienoyl-CoA (rxn40562, EC 1.1.1.330)
- 3-hydroxy-eicosatrienoyl-CoA <=> H2O + (2E,11Z,14Z,17Z)-eicosatetraenoyl-CoA (rxn40580, EC 4.2.1.134)